MNXR179990: GAMMA-GLUTAMYL HYDROLASE 3 or GAMMA-GLUTAMYL HYDROLASE 2

Reaction: tetrahydrofolyl-poly(glutamic acid) macromolecule (MNXM1103840) = (6S)-5,6,7,8-tetrahydrofolate (MNXM1103936) + C05930 (MNXM496886)
Not balanced or not checked.
Compounds:
- tetrahydrofolyl-poly(glutamic acid) macromolecule (MNXM1103840; chebi:28624), C24H30N8O9, charge 0, SMILES NC1=NC2=C(NC(CNC3=CC=C(C(=O)NC(CCC(=O)NC(CCC(=O)O)C(=O)O)C(=O)O)C=C3)CN2)C(=O)N1
- (6S)-5,6,7,8-tetrahydrofolate (MNXM1103936; chebi:57453), C19H21N7O6, charge -2, SMILES NC1=NC2=C(N[C@@H](CNC3=CC=C(C(=O)N[C@@H](CCC(=O)[O-])C(=O)[O-])C=C3)CN2)C(=O)N1
- C05930 (MNXM496886; seedM:cpd29921)
EC numbers: 3.4.19.9 (folate gamma-glutamyl hydrolase)

The same reaction in each source database:
- ModelSEED rxn31679 (GAMMA-GLUTAMYL HYDROLASE 3 or GAMMA-GLUTAMYL HYDROLASE 2; R04242_c): THF-L-glutamate = Tetrahydrofolate + C05930
